Okadaic Acid
Ciona intestinalis, Comparative Toxicogenomics Database, MeSH D019319

Okadaic Acid results in increased activity of protein:
- VDR-A (PMID 22206814)
